A human signalling or metabolic network element (an asterisk marks a variant)

## Definition
PI+UDP-GlcNAc -- (PIGA+PIGC+PIGH+PIGP+PIGQ+PIGY+DPM2) >> PIGL >> PIGW >> PIGM*

## Steps
1) PI+UDP-GlcNAc (1-Phosphatidyl-D-myo-inositol+UDP-N-acetyl-D-glucosamine) is processed by (PIGA+PIGC+PIGH+PIGP+PIGQ+PIGY+DPM2), then PIGL, then PIGW.
2) The mutant PIGM* fails to act on the product of PIGW.

## Variants
- 93183v1  PIGM deficiency

## Metabolites
- 1-Phosphatidyl-D-myo-inositol (C01194)
- UDP-N-acetyl-D-glucosamine (G10610)

## Genes
- PIGA; phosphatidylinositol glycan anchor biosynthesis class A (GeneID 5277)
- PIGC; phosphatidylinositol glycan anchor biosynthesis class C (GeneID 5279)
- PIGH; phosphatidylinositol glycan anchor biosynthesis class H (GeneID 5283)
- PIGP; phosphatidylinositol glycan anchor biosynthesis class P (GeneID 51227)
- PIGQ; phosphatidylinositol glycan anchor biosynthesis class Q (GeneID 9091)
- PIGY; phosphatidylinositol glycan anchor biosynthesis class Y (GeneID 84992)
- DPM2; dolichyl-phosphate mannosyltransferase subunit 2, regulatory (GeneID 8818)
- PIGL; phosphatidylinositol glycan anchor biosynthesis class L (GeneID 9487)
- PIGW; phosphatidylinositol glycan anchor biosynthesis class W (GeneID 284098)
- PIGM; phosphatidylinositol glycan anchor biosynthesis class M (GeneID 93183)

Name of this network: PIGM deficiency in GPI-anchor biosynthesis
KEGG network element N00754, Homo sapiens
Type: Variant

## Network maps
- GPI-anchor biosynthesis (nt06018)

## Pathways
- Glycosylphosphatidylinositol (GPI)-anchor biosynthesis (hsa00563)

## Diseases
- Inherited glycosylphosphatidylinositol deficiencies (H01489)
- PIGM-congenital disorder of glycosylation (H01127)

## References
- Almeida AM et al. Hypomorphic promoter mutation in PIGM causes inherited glycosylphosphatidylinositol deficiency. Nat Med 12:846-51 (2006) doi:10.1038/nm1410
